Organism: Thermosynechococcus vestitus (strain NIES-2133 / IAM M-273 / BP-1)

Sub-pathway: L-valine from pyruvate
Step 2 of 4: Ketol-acid reductoisomerase (NADP(+)), gene ilvC (tll2254), UniProt Q8DGR0, EC 1.1.1.86
  (2R)-2,3-dihydroxy-3-methylbutanoate + NADP(+) = (2S)-2-acetolactate + NADPH + H(+) [RHEA:22068]
  (2R,3R)-2,3-dihydroxy-3-methylpentanoate + NADP(+) = (S)-2-ethyl-2-hydroxy-3-oxobutanoate + NADPH + H(+) [RHEA:13493]
  Cofactors: Mg(2+)
  Function: Involved in the biosynthesis of branched-chain amino acids (BCAA). Catalyzes an alkyl-migration followed by a ketol-acid reduction of (S)-2-acetolactate (S2AL) to yield (R)-2,3-dihydroxy-isovalerate. In the isomerase reaction, S2AL is rearranged via a Mg-dependent methyl migration to produce 3-hydroxy-3-methyl-2-ketobutyrate (HMKB). In the reductase reaction, this 2-ketoacid undergoes a metal-dependent reduction by NADPH to yield (R)-2,3-dihydroxy-isovalerate.
  Evidence for the pathway: by sequence model
Step 3 of 4: Dihydroxy-acid dehydratase, gene ilvD (tll1057), UniProt Q8DK13, EC 4.2.1.9
  (2R)-2,3-dihydroxy-3-methylbutanoate => 3-methyl-2-oxobutanoate + H2O [RHEA:24809]
  (2R,3R)-2,3-dihydroxy-3-methylpentanoate => (S)-3-methyl-2-oxopentanoate + H2O [RHEA:27694]
  Cofactors: [2Fe-2S] cluster, Mg(2+)
  Evidence for the pathway: by sequence model

Pathway: L-valine biosynthesis (amino-acid biosynthesis) in Thermosynechococcus vestitus (strain NIES-2133 / IAM M-273 / BP-1).
